Ligand: ITGB2
Organism: Homo sapiens
Protein name: Integrin beta-2

Receptors in cell-cell communication lists:
ICAM1 (Intercellular adhesion molecule 1): listed by CellChatDB (via LIANA), ConnectomeDB2025, HPMR (via LIANA), NicheNet v1, NicheNet v2; most lists have ligand and receptor the other way round; PMID 1980124
CD226 (CD226 antigen): listed by CellChatDB (via LIANA), LIANA consensus, NicheNet v1, NicheNet v2
THY1 (Thy-1 membrane glycoprotein): listed by LIANA consensus, LRdb, NicheNet v2, connectomeDB2020; plasma membrane ligand; PMID 18346467, 27765629
ICAM2 (Intercellular adhesion molecule 2): listed by CellChatDB (via LIANA), NicheNet v1; most lists have ligand and receptor the other way round; predicted
AGER (Advanced glycation end product-specific receptor): listed by ConnectomeDB2025; PMID 14623906
CD209 (CD209 antigen): listed by ConnectomeDB2025; PMID 16246332
CD82 (CD82 antigen): listed by NicheNet v2
EGFR (Epidermal growth factor receptor): listed by NicheNet v1; predicted
F11R (Junctional adhesion molecule A): listed by NicheNet v1; predicted
ICAM3 (Intercellular adhesion molecule 3): listed by NicheNet v2; most lists have ligand and receptor the other way round
ITGAD (Integrin alpha-D): listed by NicheNet v1; predicted
ITGAL (Integrin alpha-L): listed by NicheNet v1; predicted
ITGAM (Integrin alpha-M): listed by NicheNet v1; predicted
ITGAX (Integrin alpha-X): listed by NicheNet v1; predicted
JAM3 (Junctional adhesion molecule C): listed by NicheNet v1; most lists have ligand and receptor the other way round; predicted
PLAUR (Urokinase plasminogen activator surface receptor): listed by NicheNet v1; predicted
PTCH1 (Protein patched homolog 1): listed by NicheNet v1; predicted
PTCH2 (Protein patched homolog 2): listed by NicheNet v1; predicted